Curated chemical-gene interactions, Comparative Toxicogenomics Database
Organism: Homo sapiens

Interactions in context:
- the compound inhibits the reaction [3-(2-hydroxy-4-(1,1-dimethylheptyl)phenyl)-4-(3-hydroxypropyl)cyclohexanol binds to and results in increased activity of CNR1 protein] (PMID 27429655)
- the compound inhibits the reaction [[3-(2-hydroxy-4-(1,1-dimethylheptyl)phenyl)-4-(3-hydroxypropyl)cyclohexanol binds to and results in increased activity of CNR1 protein] inhibits the reaction [Colforsin results in increased chemical synthesis of Cyclic AMP]] (PMID 27429655)
- the compound inhibits the reaction [3-(2-hydroxy-4-(1,1-dimethylheptyl)phenyl)-4-(3-hydroxypropyl)cyclohexanol binds to and results in increased activity of CNR2 protein] (PMID 27429655)
- the compound inhibits the reaction [[3-(2-hydroxy-4-(1,1-dimethylheptyl)phenyl)-4-(3-hydroxypropyl)cyclohexanol binds to and results in increased activity of CNR2 protein] inhibits the reaction [Colforsin results in increased chemical synthesis of Cyclic AMP]] (PMID 27429655)

Compound: napht-1-yl 1-(5-fluoropentyl)-1H-indole-3-carboxylate (MeSH C000611223)
